# yegH

Organism: Escherichia coli K-12 MG1655
Source: RegulonDB 14.5
Location: 2137902-2139485, forward strand
Promoter sequences: the transcription start is the capital letter

Genes in order:
1. yegH (b2063): inner membrane protein YegH

Transcription units:
- yegH, from promoter yegHp, start -39 from yegH, sequence atatgagataaatagtgctgcaacattgcatttttgccccgatttatccatgatcgaattGtgacatttgtcatacaacga; activated by PhoB-phosphorylated. Weak evidence.
